Aortic Aneurysm, Ruptured
Organism: Homo sapiens
Source: DisGeNet, disease

Members (5):
- ATP7A, FBN1, MMP2, MMP9, VKORC1